Pathway figure: TSLP and CRLF2 positive leukemias: a hypothetical model
Paper: On mice and humans: the role of thymic stromal lymphopoietin in human B-cell development and leukemia. Angela Maria Savino, et al. Haematologica. 2016 Apr;101(4):391-393. PMC5004386, Figure 2
Automatic matches of the figure's words to Homo sapiens gene names (unchecked): CRLF2, JAK2, TSLP

Caption: TSLP and CRLF2 positive leukemias: a hypothetical model. In the pre-leukemic phase, B-cell progenitors over-expressing the TSLP receptor are expanded in response to TSLP. In the leukemic phase, acquired activating mutations in the pathway (e.g. in JAK2) make the cells hypersensitive to TSLP, causing their dramatic expansion.
